Pathway: L-arginine biosynthesis
Organism: Pseudomonas putida (strain ATCC 700007 / DSM 6899 / JCM 31910 / BCRC 17059 / LMG 24140 / F1)

Class: Amino-acid biosynthesis

Sub-pathway: L-arginine from L-ornithine and carbamoyl phosphate
Step 2 of 3: Argininosuccinate synthase, gene argG (Pput_1129), UniProt A5VZI0, EC 6.3.4.5
  L-citrulline + L-aspartate + ATP = 2-(N(omega)-L-arginino)succinate + AMP + diphosphate + H(+) [RHEA:10932]
  Location: Cytoplasm
  Evidence for the pathway: by sequence model

Sub-pathway: N(2)-acetyl-L-ornithine from L-glutamate
Step 2 of 4: Acetylglutamate kinase, gene argB (Pput_5198), UniProt A5WB06, EC 2.7.2.8
  N-acetyl-L-glutamate + ATP = N-acetyl-L-glutamyl 5-phosphate + ADP [RHEA:14629]
  Location: Cytoplasm
  Function: Catalyzes the ATP-dependent phosphorylation of N-acetyl-L-glutamate.
  Evidence for the pathway: by sequence model
Step 3 of 4: N-acetyl-gamma-glutamyl-phosphate reductase, gene argC (Pput_0465), UniProt A5VXM5, EC 1.2.1.38
  N-acetyl-L-glutamate 5-semialdehyde + phosphate + NADP(+) = N-acetyl-L-glutamyl 5-phosphate + NADPH + H(+) [RHEA:21588]
  Location: Cytoplasm
  Function: Catalyzes the NADPH-dependent reduction of N-acetyl-5-glutamyl phosphate to yield N-acetyl-L-glutamate 5-semialdehyde.
  Evidence for the pathway: by sequence model
